Reaction: feruloyl-CoA:feruloylacetyl-CoA feruloyltransferase (curcumin-forming)
KEGG reaction R08810

[Equation]
Feruloyl-diketide-CoA + Feruloyl-CoA + H2O <=> Curcumin + 2 CoA + CO2

[Compounds]
- H2O (C00001, H2O)
- CoA (C00010, C21H36N7O16P3S)
- CO2 (C00011, CO2)
- Feruloyl-CoA (C00406, C31H44N7O19P3S)
- Curcumin (C10443, C21H20O6)
- Feruloyl-diketide-CoA (C17741, C33H46N7O20P3S)

[Substrate-product pairs]
- CoA / Feruloyl-CoA (RC00004)
- CoA / Feruloyl-diketide-CoA (RC00004)
- Curcumin / Feruloyl-diketide-CoA (RC02970)

[Pathways]
- Stilbenoid, diarylheptanoid and gingerol biosynthesis (map00945)
- Biosynthesis of secondary metabolites (map01110)

[Enzymes]
- curcumin synthase (EC 2.3.1.217)

[Orthologs]
- curcumin synthase (CURS1_2, K13234)
- curcumin/demethoxycurcumin synthase (CURS3, K17211)

[Comment]
- curcuminoid synthase (CURS)

[Cross-references]
- RHEA: 34826
